A KEGG ortholog group

## Functional classification
* KEGG Orthology (KO) > Brite Hierarchies > Protein families: genetic information processing > Transcription factors
* Transcription factors > Eukaryotic type > Zinc finger > Cys2His2 BED

Name of this ortholog: zinc finger BED domain-containing protein 6
KEGG ortholog K24641
Symbol: ZBED6

## Genes in model organisms
* Homo sapiens (human): ZBED6
* Mus musculus (house mouse): Zbed6
* Rattus norvegicus (rat): Zbed6

## References
* Markljung E et al. ZBED6, a novel transcription factor derived from a domesticated DNA transposon regulates IGF2 expression and muscle growth. PLoS Biol 7:e1000256 (2009) doi:10.1371/journal.pbio.1000256
